# SCO3133 regulon

Organism: Streptomyces coelicolor A3(2)
Source: Abasy Atlas

Activated targets (5):
- mdh (SCO4827), malate dehydrogenase: strong evidence
- SCO5999: strong evidence
- aceB (SCO6243): strong evidence
- SCO7000: strong evidence
- tam (SCO3132): strong evidence

Repressed targets (1):
- SCO3133: strong evidence
